Reaction: NADP(+) (MNXM5) + (2E)-geraniol (MNXM740315) = (S)-(-)-citronellal (MNXM6560) + NADPH (MNXM738702)
Not balanced or not checked.
Compounds:
- NADP(+) (MNXM5; chebi:58349), C21H25N7O17P3, charge -3, SMILES NC(=O)C1=CC=C[N+]([C@@H]2O[C@H](COP(=O)([O-])OP(=O)([O-])OC[C@H]3O[C@@H](N4C=NC5=C4N=CN=C5N)[C@H](OP(=O)([O-])[O-])[C@@H]3O)[C@@H](O)[C@H]2O)=C1
- (2E)-geraniol (MNXM740315; chebi:17447), C10H18O, charge 0, SMILES CC(C)=CCC/C(C)=C/CO
- (S)-(-)-citronellal (MNXM6560; chebi:368), C10H18O, charge 0, SMILES CC(C)=CCC[C@H](C)CC=O
- NADPH (MNXM738702; chebi:57783), C21H26N7O17P3, charge -4, SMILES NC(=O)C1=CN([C@@H]2O[C@H](COP(=O)([O-])OP(=O)([O-])OC[C@H]3O[C@@H](N4C=NC5=C4N=CN=C5N)[C@H](OP(=O)([O-])[O-])[C@@H]3O)[C@@H](O)[C@H]2O)C=CC1

The same reaction in each source database:
- ModelSEED: NADP + H+ + Geraniol = NADPH + (S)-(-)-Citronellal

Names: alcohol dehydrogenase [NAD(P)+]; ALCOHOL-DEHYDROGENASE-NADP+-RXN.c.metaexp.CPD-7986_GERANIOL_NADP_NADPH; alcohol dehydrogenase [NAD(P)]; alcohol:NAD(P)+ oxidoreductase; aldehyde reductase (NADPH/NADH); retinal reductase; alcohol dehydrogenase [NAD(P)(+)]
EC numbers: 1.1.1.71 (alcohol dehydrogenase [NAD(P)(+)])
Source identifiers: ModelSEED rxn36194
MetaNetX MNXR181520
